Pathway figure: Simplified mechanism of the classical endocannabinoid ligand signaling pathway
Paper: The Endocannabinoid System and Invertebrate Neurodevelopment and Regeneration. Tristyn L. Clarke, et al. Int J Mol Sci. 2021 Feb;22(4):2103. PMC7924210, F2
Possible Homo sapiens genes, matched automatically to the figure's text: NAPEPLD, FAAH, PTPN22
Possible Mus musculus genes, matched automatically to the figure's text: Napepld, Faah, Ptpn22

Caption: Simplified mechanism of the classical endocannabinoid ligand signaling pathway. (A) AEA biosynthesis and mechanism of action. In the post-synaptic neuron, NAT generates NAPE from arachidonic acid and phosphatidylethanolamine (PE) due to a calcium influx following a depolarization event. The most common pathway involves the production of AEA from NAPE through the enzyme NAPE-PLD. However, in the alternative pathway, NAPE-PLC cleaves NAPE to produce pAEA, which is rapidly dephosphorylated via PTPN22 to liberate AEA. NAPE-PLC is the exclusive AEA synthesis pathway in macrophages, key players involved in CNS regeneration. The lipophilic endocannabinoid then crosses the synapse via an unknown mechanism to interact with CB1 receptors on the presynaptic neuron. Activation of CB1 results in inhibition of neurotransmitter release through direct inhibition of voltage gated Ca2+ channels. AEA is catabolized in the post-synaptic neuron by FAAH to produce AA and ethanolamine. (B) 2-AG biosynthesis and mechanism of action. Following depolarization of the post-synaptic neuron, a calcium influx results in activated PLCβ which cleaves phosphatidylinositol 4,5-bisphosphate (PIP2) to produce both inositol triphosphate (IP3) and diacylglycerol (DAG). Subsequently, DAG is hydrolyzed by DAG lipase (DAGL), yielding 2-arachidonyl-glycerol (2-AG). The endocannabinoid then crosses the synapse similarly to AEA to bind to CB1 receptors on the presynaptic neuron. As with AEA, activation of the receptor leads to indirect inhibition of neurotransmitter release. Catabolism of 2-AG occurs in the presynaptic neuron, where the enzyme, monoacylglycerol lipase (MAGL), cleaves 2-AG into glycerol and arachidonic acid (AA). [Created with Bio-Render, BioRender.com.]
